(R)-cysteate degradation

Source: MetaCyc pathway diagram

Identifier: PWY-6642

Processes:
1. 2-oxoglutarate + L-cysteate => glu + 3-sulfopyruvate
   catalysed by: SerC; L-cysteate aminotransferase
2. H+ + NADH + 3-sulfopyruvate => (2R)-3-sulfolactate + NAD+
   catalysed by: ComC; (R)-sulfolactate dehydrogenase
3. (2R)-3-sulfolactate => H+ + pyruvate + sulfite
   catalysed by: R-sulfolactate sulfo-lyase (SuyB, SuyA); 3-sulfolactate sulfo-lyase (SuyA, SuyB)
